ETP-45299
organism not stated, Comparative Toxicogenomics Database, MeSH C554740

ETP-45299 results in decreased activity of protein:
- PIM1 (PMID 21051136)
